GNB1 (Homo sapiens): relations recorded in PANTHER
Pathway Commons derived these pairs by rule from the database's reactions. Any PMIDs belong to those reactions, and may not test the pair.

GNB1 catalyses a step that precedes the step catalysed by INPP5A [PMID 1333955, 1374290, 1376928, 1599430, 1644792, 1705565 and 27 more]; INPPL1 [PMID 1374684, 1381348, 1652056, 2466336, 2833705, 7543144 and 164 more].